VTCN1: innate immunity interactions
Curated in InnateDB. Organism: Homo sapiens.

- HIF1A interacts with VTCN1 (physical association; VTCN1 dna). chromatin immunoprecipitation assay, epithelial cell, breast adenocarcinoma cell line, PMID 25725157